Adenosylcobalamin biosynthesis in Chromobacterium violaceum (strain ATCC 12472 / DSM 30191 / JCM 1249 / CCUG 213 / NBRC 12614 / NCIMB 9131 / NCTC 9757 / MK)

Class: Cofactor biosynthesis

Member: Cobalamin biosynthesis protein CobD, gene cobD (CV_1575), UniProt Q7NXQ1
  Location: Cell membrane; Multi-pass membrane protein
  Function: Converts cobyric acid to cobinamide by the addition of aminopropanol on the F carboxylic group.
  Evidence for the pathway: by sequence model
Member: Cobyric acid synthase, gene cobQ (CV_1576), UniProt Q7NXQ0
  Function: Catalyzes amidations at positions B, D, E, and G on adenosylcobyrinic A,C-diamide. NH(2) groups are provided by glutamine, and one molecule of ATP is hydrogenolyzed for each amidation.
  Evidence for the pathway: by sequence model

Sub-pathway: precorrin-2 from uroporphyrinogen III
Step 1 of 1: Siroheme synthase, gene cysG (CV_0813), UniProt Q7NZV7, EC 2.1.1.107, 1.3.1.76, 4.99.1.4
  uroporphyrinogen III + 2 S-adenosyl-L-methionine = precorrin-2 + 2 S-adenosyl-L-homocysteine + H(+) [RHEA:32459]
  precorrin-2 + NAD(+) = sirohydrochlorin + NADH + 2 H(+) [RHEA:15613]
  siroheme + 2 H(+) = sirohydrochlorin + Fe(2+) [RHEA:24360]
  Evidence for the pathway: by sequence model

Sub-pathway: sirohydrochlorin from precorrin-2
Step 1 of 1: Siroheme synthase, gene cysG (CV_0813), UniProt Q7NZV7, EC 2.1.1.107, 1.3.1.76, 4.99.1.4
  uroporphyrinogen III + 2 S-adenosyl-L-methionine = precorrin-2 + 2 S-adenosyl-L-homocysteine + H(+) [RHEA:32459]
  precorrin-2 + NAD(+) = sirohydrochlorin + NADH + 2 H(+) [RHEA:15613]
  siroheme + 2 H(+) = sirohydrochlorin + Fe(2+) [RHEA:24360]
  Function: Multifunctional enzyme that catalyzes the SAM-dependent methylations of uroporphyrinogen III at position C-2 and C-7 to form precorrin-2 via precorrin-1. Then it catalyzes the NAD-dependent ring dehydrogenation of precorrin-2 to yield sirohydrochlorin. Finally, it catalyzes the ferrochelation of sirohydrochlorin to yield siroheme.
  Evidence for the pathway: by sequence model

Sub-pathway: cob(II)yrinate a,c-diamide from sirohydrochlorin (anaerobic route)
Step 6 of 10: Cobalt-precorrin-5B C(1)-methyltransferase, gene cbiD (CV_1566), UniProt Q7NXR0, EC 2.1.1.195
  Co-precorrin-5B + S-adenosyl-L-methionine = Co-precorrin-6A + S-adenosyl-L-homocysteine [RHEA:26285]
  Evidence for the pathway: by sequence model
